Pathway figure: Lipotoxicity-induced NLRP3 inflammasome activation in TEC
Paper: Metabolic injury-induced NLRP3 inflammasome activation dampens phospholipid degradation. Elena Rampanelli, et al. Sci Rep. 2017;7:2861. PMC5460122, F6
Automatic matches of the figure's words to Homo sapiens gene names (unchecked): CD36, LDLR, NLRP3, SIRT1, IL1B, TLR4, TLR6

Caption: Lipotoxicity-induced NLRP3 inflammasome activation in TEC. After uptake by TEC via LDLR and megalin, LDL particles are deliver to lysosomes for degradation releasing free-cholesterol and fatty acids (FA). FA can be directly uptaken by CD36 and boost mitochondria oxidation. oxLDL is recognized by CD36 and TLR4-TLR6 heterodimers. Excessive phagocytosis and impaired lysosomal hydrolysis of LDL particles cause phospholipidosis and lysosomal membrane permeabilization (LMP) allowing the release of lipase, cathepsins and Ca2+ into the cytoplasm. Lipoproteins and FA palmitate loading and calcium efflux can drive mitochondrial damage and ROS accumulation dropping ATP production and ATP-dependent functions. These effects occur in consequence to native and oxidized LDL uptake. NLRP3 inflammasome activation requires 2 signals: the 1st for priming and the 2nd for assembly. Priming is accomplished by NF-κB nuclear translocation induced by TLR4/6 and Ca2+signaling. Lysosomal destabilization, mitochondrial damage, ROS, and saturated FA account for NLRP3 complex oligomerization and caspase-1 activation that in turn cleaves pro-IL-1β (maturation) and SIRT1 (inactivation). When activated, SIRT1 can deacetylate LKB1 allowing LKB1-mediated phosphorylation/activation of AMPK, an essential fuel gauge and promoter of mitochondrial β-oxidation and lipid catabolism. Thus, the metabolic stress-NLRP3/CASP1-SIRT1 cleavage pathway suppresses catabolic processes worsening the intralysosomal lipid deposition in TEC. Red arrows: priming; orange: NLRP3 activation; green: process counteracting lipotoxicity.
